Enzyme class EC 1.2.5.-: Oxidoreductases > Acting on the aldehyde or oxo group of donors > With a quinone or similar compound as acceptor

Members:

- EC 1.2.5.1: pyruvate dehydrogenase (quinone). a ubiquinone + pyruvate + H2O = a ubiquinol + acetate + CO2
- EC 1.2.5.2: aldehyde dehydrogenase (quinone). an aldehyde + a quinone + H2O = a quinol + a carboxylate + H(+)
- EC 1.2.5.3: aerobic carbon monoxide dehydrogenase. CO + a quinone + H2O = a quinol + CO2
